Pathway figure: Model summarizing the proposed signaling events in the myeloid CXCR4 deletion mice
Paper: Loss of CXCR4 in Myeloid Cells Enhances Antitumor Immunity and Reduces Melanoma Growth through NK Cell and FASL Mechanisms. Jinming Yang, et al. Cancer Immunol Res. 2018 Oct;6(10):1186-1198. PMC6170679, F7
Automatic matches of the figure's words to Homo sapiens gene names (unchecked): FAS, AFA, CXCR4, IFNG

Caption: A, myeloid cells in CXCR4WT mice promote NK cell apoptosis through Fas signal pathway and inactivation of NK cells through restricted IL18 production, resulting in reduced NK cell antitumor immunity. B, knockout of CXCR4 in myeloid cells enhances neutrophil release of IL18, which boosts the percentage of IFNγ-expressing NK cells. These activated NK cells exhibit enhanced NK cell–mediated tumor cell killing. NK cells from mice with knock out of CXCR4 in myeloid cells exhibit increased Fas ligand -mediated killing of Fas-expressing tumor cells, conferring enhanced antitumor immunity.
